Diagram depicting the effects of osteocalcin on the pathways in the development of FLHS
Osteocalcin and Its Potential Functions for Preventing Fatty Liver Hemorrhagic Syndrome in Poultry. Wenjun Tu, et al. Animals (Basel). 2023 Apr;13(8). PMC10135196, F3

The diagram depicting the effects of osteocalcin on the pathways in the development of FLHS.

Candidate Homo sapiens genes, from OCR of the figure and alias matching: SRCAP, PRKAA1, PRKAA2, PRKAB1, PRKAB2, PRKAG1, PRKAG2, PRKAG3, PPARA, PPARD, PPARG, ADIPOR2
